HLA-F (major histocompatibility complex, class I, F)
Signalling relations curated in SPIKE. Organism: Homo sapiens.

Interacts with: LILRB1 (IP) [PMID 16189514]; TAP1 (IP) [PMID 16189514]